Organism: Caldicellulosiruptor saccharolyticus (Caldocellum saccharolyticum)

Member: Putative endo-1,4-beta-xylanase, UniProt P23557, EC 3.2.1.8
  Endohydrolysis of (1->4)-beta-D-xylosidic linkages in xylans.
Member: Endo-1,4-beta-xylanase A, gene xynA, UniProt P23556, EC 3.2.1.8
  Endohydrolysis of (1->4)-beta-D-xylosidic linkages in xylans.
  Location: Cytoplasm

Pathway: xylan degradation (glycan degradation) in Caldicellulosiruptor saccharolyticus (Caldocellum saccharolyticum).
